Organism: Borrelia hermsii (strain HS1 / DAH)

Sub-pathway: UMP from uridine
Step 1 of 1: Uridine kinase, gene udk (BH0015), UniProt B2S1K4, EC 2.7.1.48
  uridine + ATP = UMP + ADP + H(+) [RHEA:16825]
  cytidine + ATP = CMP + ADP + H(+) [RHEA:24674]
  Location: Cytoplasm
  Evidence for the pathway: by sequence model

Pathway: UMP biosynthesis via salvage pathway (pyrimidine metabolism) in Borrelia hermsii (strain HS1 / DAH).
